Organism: Escherichia coli K-12 MG1655
Source: RegulonDB 14.5
Location: 3653961-3655213, forward strand
Promoter sequences: the transcription start is the capital letter

Genes in order:
1. slp (b3506): starvation lipoprotein
2. dctR (b3507): putative DNA-binding transcriptional regulator DctR

Transcription units:
- slp, dctR, from promoter slpp (sigma70), start -25 from slp, sequence tatcaggcatatcacctcagaatcagatgaaaactataaagaaatatctattatggttttAatatttgttgataaggatag; activated by GadRcs, GadX, YdeO; repressed by GadW, H-NS, MarA. Strong evidence, PMID 12730179, 8022277, 20470880, 33072717, 21571995.

Operon: slp-dctR
